A model for bladder cancer development and progression
Genetic Susceptibility to Distinct Bladder Cancer Subphenotypes. Lin T. Guey, et al. Eur Urol. ;57(2):283-292. PMC3220186, F1

A model for bladder cancer development and progression. Two pathways are defined according to distinctive bladder cancer subphenotypes: The first pathway is composed of low-grade non–muscle-invasive (Ta G1/Ta G2)—genomic stable—tumours; the second is composed of both high-grade non–muscle-invasive (Ta G3/T1 G2/G3) and muscle-invasive (tumour stage [T] ≥2)—genomic unstable—tumours. Mutations in FGFR3 and PIK3CA have been shown to be associated with the first pathway, whereas alterations in the p53 and RB functional networks have been shown to be important for the second pathway. α, β1, and β2 refer to the genetic variants associated with low-grade non–muscle-invasive, high-grade non–muscle-invasive, and muscle-invasive tumours, respectively.G = histologic grade.

Possible Homo sapiens genes, matched automatically to the figure's text: CNTN2, TP53, PIK3CA, CACNA1E, FGFR3
